Reaction: DNA containing 5,6-dihydroxycytosine <-> DNA + 5,6-Dihydroxycytosine (SABIO-RK)

Homo sapiens: DNA-(apurinic or apyrimidinic site) lyase (EC 4.2.99.18), NTHL1 (P78549). Source: Excision of products of oxidative DNA base damage by human NTH1 protein (PMID 9890904).
  DNA containing 5,6-dihydroxycytosine => 5,6-Dihydroxycytosine + DNA; rate law Michaelis-Menten; recombinant; pH 7.4, 37 °C; Km(DNA containing 5,6-dihydroxycytosine) 7.18e-07 ± 2.82e-07 M, concentration(unknown compound) 4.52e-07 M, concentration(DNA containing 5,6-dihydroxycytosine) 0.9091 mg/ml, kcat 0.0001683 ± 9.667e-05 s^-1, kcat/Km(DNA containing 5,6-dihydroxycytosine) 301.7 ± 136.7 M^-1 s^-1